SynGO synapse annotation of Vps26b
GO-CAM causal activity model. Organism: Mus musculus.
Rationale: Fig 4: VPS26B knockout cultured neurons show a decrease of surface GluA1 by western blot (A) and imaging (C) without affecting total levels of GluA1. In the VPS26B knockout, the GluA1 receptor accumulates in possynaptic early and recycling endosomes (B). The surface levels of GluA1 can be restored by reexpression of VPS26B-GFP. Fig 3B: VPS26B knockout mice show impaired LTP in the trans-entorhinal cortex (TEC). Fig 5F: AAV9-VPS26b-GFP expression in the TEC can restore LTP in VPS26B knockout mice. Experimental description: p-Lenti-C-mGFP VPS26b OriGene Technologies, Inc. Cat#MR204988L4 Form OriGene: Lenti ORF clone of Vps26b (mGFP-tagged) - Mouse vacuolar protein sorting 26 homolog B (yeast) (Vps26b) Rabbit polyclonal anti-GluA1 C-terminus MilliporeSigma Cat#AB1504; RRID: AB_2113602 Rabbit polyclonal anti-VPS26b Novus Biologicals Cat#NBP1-92575 Rabbit polyclonal anti-Syntaxin13 Synaptic Systems Cat#110 133; Goat polyclonal anti-EEA1 Santa Cruz Biotechnology, Inc. Cat#sc-6415;

Annotated activities:
1. activity of Vps26b [cell-based assay, confocal microscopy, electrophysiology assay, knockout: PMID 34965419]
   part of: regulation of neurotransmitter receptor localization to postsynaptic specialization membrane (occurs in glutamatergic synapse (part of hippocampal formation)) [PMID 34965419]

Gene products: Vps26b